Possible Homo sapiens genes, matched automatically to the figure's text: MST1, LATS1, LATS2, LRP6, LRP5, APC, TIAM1, RHO

Caption: A) Schematic representation of the upstream components that activate the core module of the Hippo pathway, composed by the kinases MST1/2 and LATS1/2. The “Hippo ON” state results in YAP/TAZ phosphorylation with ensuing proteasomal degradation and/or cytoplasmic sequestration (left panel). In the “Hippo OFF” state YAP/TAZ are set free of inhibitory phosphorylations; in presence of other YAP/TAZ inducing/permissive extrinsic or intrinsic signals, YAP/TAZ activity is unleashed (right panel). B) YAP/TAZ - Wnt signaling interplay. The destruction complex is a multiprotein machinery at the core of the canonical Wnt pathway, controlling the intracellular levels of β-catenin. In the “Wnt OFF” state, YAP/TAZ associate with Axin to be incorporated in the destruction complex together with β-catenin. As such, the complex restrains both β-catenin and YAP/TAZ activity regulating their sequestration and/or degradation in the cytoplasm (left panel). In the presence of a “Wnt ON” state, the destruction complex is inhibited as Axin and GSK3 bind to the Wnt receptors LRP5/6 being internalized into MVBs. The disassembly of the complex by Wnt ligands abolishes both β-catenin and YAP/TAZ cytosolic inhibition, triggering their nuclear accumulation with consequent activation of transcriptional responses (right panel). The role of the destruction complex as checkpoint coordinating YAP/TAZ activity has been further corroborated by recent reports, including the findings that: i) SCD1 activity promotes the secretion of active (i.e., lipid-modified) Wnt ligands, leading to YAP/TAZ activation; ii) cytosolic TIAM1 is incorporated in the destruction complex to promote β-TrCP-dependent YAP/TAZ degradation and sequestration; iii) the actin regulator WIP stabilizes YAP/TAZ proteins by inhibiting the destruction complex into MVBs; iv) the tumor suppressor PKCζ associates with the destruction complex to inhibit YAP nuclear localization. APC: adenomatous polyposis coli; AMPK: AMP-activated protein kinase; βcat: β-catenin; β-TrCP: beta-transducin repeat containing protein; FZD: Frizzled; GSK3: Glycogen synthase kinase 3; LATS: large tumor suppressor kinase; LRP5/6: low-density lipoprotein receptor-related protein 5/6; MAP4K: MAP kinase kinase kinase kinase; MVB: multi-vesicular body; MST: mammalian Ste20-like kinase; NF2: neurofibromatosis type 2; PKCζ: protein kinase C, zeta; SAV1: Salvador 1; SCD1: stearoyl-CoA-desaturase 1; WIP: WASP-interacting protein.
Paper: YAP/TAZ upstream signals and downstream responses. Antonio Totaro, et al. Nat Cell Biol. 2018 Aug;20(8):888-899. PMC6186418, Figure 2
Pathway figure: YAP/TAZ upstream signals and downstream responses
